# MPV17 (mitochondrial inner membrane protein MPV17)

Organism: Homo sapiens
Source: PhosphoSitePlus regulatory sites

Modified sites with a known effect (1):
- T80 phosphorylation: LDRFIPGtTKVDALK | function: protein conformation | note: may influence channel voltage-dependant gating under oxidizing/reducing conditions | PMID 25861990

Protein type: Membrane protein, integral; Membrane protein, multi-pass; Mitochondrial
UniProt: P39210
